MNXR117164: beta-D-mannose-(1,4)-beta-D-glucoronate-(1,2)-alpha-N-acetyl-D-mannosyl-(1,3)-beta-D-glucosyl-(1,4)-alpha-D-glucosyl-diphosphoundecaprenol mannosyl acetyltransferase

Reaction: acetyl-CoA + D-Man-beta-(1->4)-GlcA-beta-(1->2)-6-O-acetyl-D-Man-alpha-(1->3)-D-Glc-beta-(1->4)-D-Glc-alpha-PP-Und = 6-O-acetyl-beta-D-mannosyl-(1,4)-beta-D-glucoronate-(1,2)-alpha-N-acetyl-D-mannosyl-(1,3)-beta-D-glucosyl-(1,4)-alpha-D-glucosyl-PP-Und + CoA
Mass and charge balanced.
Compounds:
- acetyl-CoA (MNXM1104266; chebi:57288), C23H34N7O17P3S, charge -4, SMILES CC(=O)SCCNC(=O)CCNC(=O)[C@H](O)C(C)(C)COP(=O)([O-])OP(=O)([O-])OC[C@H]1O[C@@H](N2C=NC3=C2N=CN=C3N)[C@H](O)[C@@H]1OP(=O)([O-])[O-]
- D-Man-beta-(1->4)-GlcA-beta-(1->2)-6-O-acetyl-D-Man-alpha-(1->3)-D-Glc-beta-(1->4)-D-Glc-alpha-PP-Und (MNXM8499; metacycM:CPD-12781), C87H139O34P2, charge -3, SMILES C/C=C(/C)CC/C=C(/C)CC/C=C(/C)CC/C=C(/C)CC/C=C(/C)CC/C=C(/C)CC/C=C(/C)CC/C=C(/C)CC/C=C(\C)CC/C=C(\C)CC/C=C(\C)COP(=O)([O-])OP(=O)([O-])O[C@H]1O[C@H](CO)[C@@H](O[C@@H]2O[C@H](CO)[C@@H](O)[C@H](O[C@H]3O[C@H](COC(C)=O)[C@@H](O)[C@H](O)[C@@H]3O[C@@H]3O[C@H](C(=O)[O-])[C@@H](O[C@@H]4O[C@H](CO)[C@@H](O)[C@H](O)[C@@H]4O)[C@H](O)[C@H]3O)[C@H]2O)[C@H](O)[C@H]1O
- 6-O-acetyl-beta-D-mannosyl-(1,4)-beta-D-glucoronate-(1,2)-alpha-N-acetyl-D-mannosyl-(1,3)-beta-D-glucosyl-(1,4)-alpha-D-glucosyl-PP-Und (MNXM12362; metacycM:CPD-12782), C89H141O35P2, charge -3, SMILES C/C=C(/C)CC/C=C(/C)CC/C=C(/C)CC/C=C(/C)CC/C=C(/C)CC/C=C(/C)CC/C=C(/C)CC/C=C(/C)CC/C=C(\C)CC/C=C(\C)CC/C=C(\C)COP(=O)([O-])OP(=O)([O-])O[C@H]1O[C@H](CO)[C@@H](O[C@@H]2O[C@H](CO)[C@@H](O)[C@H](O[C@H]3O[C@H](COC(C)=O)[C@@H](O)[C@H](O)[C@@H]3O[C@@H]3O[C@H](C(=O)[O-])[C@@H](O[C@@H]4O[C@H](COC(C)=O)[C@@H](O)[C@H](O)[C@@H]4O)[C@H](O)[C@H]3O)[C@H]2O)[C@H](O)[C@H]1O
- CoA (MNXM727276; chebi:57287), C21H32N7O16P3S, charge -4, SMILES CC(C)(COP(=O)([O-])OP(=O)([O-])OC[C@H]1O[C@@H](N2C=NC3=C2N=CN=C3N)[C@H](O)[C@@H]1OP(=O)([O-])[O-])[C@@H](O)C(=O)NCCC(=O)NCCS

The same reaction in each source database:
- MetaCyc RXN-11801 (beta-D-mannose-(1,4)-beta-D-glucoronate-(1,2)-alpha-N-acetyl-D-mannosyl-(1,3)-beta-D-glucosyl-(1,4)-alpha-D-glucosyl-diphosphoundecaprenol mannosyl acetyltransferase): D-Man-beta-(1->4)-GlcA-beta-(1->2)-6-O-acetyl-D-Man-alpha-(1->3)-D-Glc-beta-(1->4)-D-Glc-alpha-PP-Und + acetyl-CoA => 6-O-acetyl-beta-D-mannosyl-(1,4)-beta-D-glucoronate-(1,2)-alpha-N-acetyl-D-mannosyl-(1,3)-beta-D-glucosyl-(1,4)-alpha-D-glucosyl-PP-Und + coenzyme A
- ModelSEED rxn22151 (beta-D-mannose-(1,4)-beta-D-glucoronate-(1,2)-alpha-N-acetyl-D-mannosyl-(1,3)-beta-D-glucosyl-(1,4)-alpha-D-glucosyl-diphosphoundecaprenol mannosyl acetylase; RXN-11801.c; beta-D-mannose-(1,4)-beta-D-glucoronate-(1,2)-alpha-N-acetyl-D-mannosyl-(1,3)-beta-D-glucosyl-(1,4)-alpha-D-glucosyl-diphosphoundecaprenol mannosyl acetyltransferase): Acetyl-CoA + D-Man-beta-(1,4)- GlcA-beta-(1,2)-6-O-acetyl-D-Man-alpha-(1,3)-D-Glc-beta-(1,4)-Glc-alpha-1-diphosphoundecaprenol = CoA + N-acetyl-D-Man-beta-(1,4)- GlcA-beta-(1,2)-N-acetyl-D-Man-alpha-(1,3)-D-Glc-beta-(1,4)-Glc-alpha-1-diphosphoundecaprenol
